MNXR169079: reaction in the MetaNetX namespace

Reaction: Delta(1)-pyrroline-(4S)-hydroxy-2-carboxylate + 2 H(+) + NADPH = NADP(+) + cis-4-hydroxy-L-proline
Mass and charge balanced.
Compounds:
- Delta(1)-pyrroline-(4S)-hydroxy-2-carboxylate (MNXM163353; chebi:87834), C5H6NO3, charge -1, SMILES O=C([O-])C1=NC[C@@H](O)C1
- H(+) (MNXM1; mnx:PROTON), H, charge 1, SMILES [H+]
- NADPH (MNXM738702; chebi:57783), C21H26N7O17P3, charge -4, SMILES NC(=O)C1=CN([C@@H]2O[C@H](COP(=O)([O-])OP(=O)([O-])OC[C@H]3O[C@@H](N4C=NC5=C4N=CN=C5N)[C@H](OP(=O)([O-])[O-])[C@@H]3O)[C@@H](O)[C@H]2O)C=CC1
- NADP(+) (MNXM5; chebi:58349), C21H25N7O17P3, charge -3, SMILES NC(=O)C1=CC=C[N+]([C@@H]2O[C@H](COP(=O)([O-])OP(=O)([O-])OC[C@H]3O[C@@H](N4C=NC5=C4N=CN=C5N)[C@H](OP(=O)([O-])[O-])[C@@H]3O)[C@@H](O)[C@H]2O)=C1
- cis-4-hydroxy-L-proline (MNXM90406; chebi:63727), C5H9NO3, charge 0, SMILES O=C([O-])[C@@H]1C[C@H](O)C[NH2+]1

The same reaction in each source database:
- Rhea 47688: cis-4-hydroxy-L-proline + NADP(+) = Delta(1)-pyrroline-(4S)-hydroxy-2-carboxylate + NADPH + 2 H(+)
